Subunit: EPS8
Organism: Homo sapiens

Complexes listed under this subunit:
- HT_DM_Cluster350: STK10, EPS8, EPS8L3, EPS8L1, SLK, EPS8L2 [Compleat; PMID 22036573]